Organism: Homo sapiens
Source: CollecTRI
Content: signed transcription factor to target gene interactions collected from curated and text-mined resources

Activated targets (3):
- CCK (cholecystokinin): NTNU curated; PMID 24348900
- FSHR (follicle stimulating hormone receptor): ExTRI, NTNU curated; PMID 12135607
- TP53 (tumor protein p53): ExTRI, NTNU curated; PMID 19558368

Repressed targets (4):
- HBZ (hemoglobin subunit zeta): ExTRI, GEREDB, NTNU curated; PMID 20133935
- HLA-G (major histocompatibility complex, class I, G): ExTRI, NTNU curated; PMID 19890057
- KLK3 (kallikrein related peptidase 3): DoRothEA-A, ExTRI, HTRI, NTNU curated, SIGNOR, TRRUST; PMID 17550981
- SLC39A1 (solute carrier family 39 member 1): ExTRI, NTNU curated; PMID 19802870

Targets with no sign in the literature, counted as activated by default (4):
- CALCA (calcitonin related polypeptide alpha): ExTRI, NTNU curated; PMID 9427563
- CD320 (CD320 molecule): ExTRI, NTNU curated; PMID 20627121
- SLC39A3 (solute carrier family 39 member 3): TRRUST; PMID 21613827
- hsa-miR-143-3p: ExTRI; PMID 21159816

Transcription factor: RREB1 (ras responsive element binding protein 1)
